Pathway figure: Schemes of metabolite 13C labeling patterns as a result of [U13C]glucose (Panel A) or [U13C]AcAc (Panel B) infusions
Paper: Decreased carbon shunting from glucose towards oxidative metabolism in diet-induced ketotic rat brain. Yifan Zhang, et al. J Neurochem. ;132(3):301-312. PMC4304925, F1

Caption: Schemes of metabolite 13C labeling patterns as a result of [U13C]glucose (Panel A) or [U13C]AcAc (Panel B) infusions. Schemes do not account for compartmentation of glutamine-glutamate cycling between glial cells and neurons and pyruvate recycling. All positional carbons are noted from left to right (C1–C6), and 13C are noted by filled black circles. The major entrance pathways of labeled 13C to citrate acid cycle (CAC) are noted in filled black arrows; the minor pathways are note by gray arrows. Pathways that do not contributes to first turn of CAC 13C labeling were marked with cross. Panel A: labeling patterns of brain metabolite isomers (M+2) from [U13C]glucose, only considering pyruvate dehydrogenase (PDH) pathway and first turn of CAC from citrate to oxaloacetate. Panel B: labeling patterns of brain metabolite isomers (M+2) from [U13C]AcAc as a result of the first turn of the CAC. ASP: aspartate; AAT, aspartate aminotransferase; α-KG, α –ketoglutarate; BHB:β-hydroxybutyrate; GAD :Glutamate acid decarboxylase; Glu : glutamate ; Gln : glutamine; PC, pyruvate carboxylase.
